MNXR126077: L-phenylalanine:NAD+ oxidoreductase (deaminating)

Reaction: NADH (MNXM10) + H(+) (MNXM1) + NH4(+) (MNXM729302) + 3-phenylpyruvate (MNXM730221) = L-phenylalanine (MNXM741664) + NAD(+) (MNXM8) + H2O (WATER)
Mass and charge balanced.
EC numbers: 1.4.1.20 (phenylalanine dehydrogenase)

The same reaction in each source database:
- KEGG R00688 (L-phenylalanine:NAD+ oxidoreductase (deaminating)): L-Phenylalanine + H2O + NAD+ <=> Phenylpyruvate + Ammonia + NADH + H+
- MetaCyc PHENYLALANINE-DEHYDROGENASE-RXN: L-phenylalanine + NAD+ + H2O => 3-phenyl-2-oxopropanoate + ammonium + NADH + H+
- Rhea 21408: L-phenylalanine + NAD(+) + H2O = 3-phenylpyruvate + NH4(+) + NADH + H(+)
- SABIO-RK 1068: NAD+ + H2O + L-Phenylalanine = NADH + H+ + NH3 + Phenylpyruvate
- ModelSEED rxn00487 (L-phenylalanine:NAD+ oxidoreductase (deaminating); L-phenylalanine dehydrogenase; PHD; R00688; phenylalanine dehydrogenase): H2O + NAD + L-Phenylalanine = NADH + NH3 + H+ + Phenylpyruvate
- ModelSEED rxn43429: H2O + NAD + L-Phenylalanine = NADH + H+ + Phenylpyruvate + NH4+
